MNXR196646: 4-nitrocatechol monooxygenase

Reaction: nitrite (MNXM107) + Hydroxybenzoquinone (MNXM1364739) + NAD(P) (MNXM137) + H2O (WATER) = NAD(P)H (MNXM162231) + 4-nitrocatechol (MNXM1982) + O2 (MNXM735438)
Not balanced or not checked.
Compounds:
- nitrite (MNXM107; chebi:16301), NO2, charge -1, SMILES O=N[O-]
- Hydroxybenzoquinone (MNXM1364739; seedM:cpd04378), C6H3O3, charge -1, SMILES O=C1C=CC(=O)C(=O)[CH-]1
- NAD(P) (MNXM137; metacycM:NAD-P-OR-NOP), C21H25N7O14P2*, charge -1, SMILES [*]O[C@@H]1[C@H](O)[C@@H](COP(=O)([O-])OP(=O)([O-])OC[C@H]2O[C@@H]([N+]3=CC=CC(C(N)=O)=C3)[C@H](O)[C@@H]2O)O[C@H]1N1C=NC2=C(N)N=CN=C21
- H2O (WATER; mnx:WATER), H2O, charge 0, SMILES [H]O[H]
- NAD(P)H (MNXM162231; metacycM:NADH-P-OR-NOP), C21H26N7O14P2*, charge -2, SMILES [*]O[C@@H]1[C@H](O)[C@@H](COP(=O)([O-])OP(=O)([O-])OC[C@H]2O[C@@H](N3C=CCC(C(N)=O)=C3)[C@H](O)[C@@H]2O)O[C@H]1N1C=NC2=C1N=CN=C2N
- 4-nitrocatechol (MNXM1982; chebi:57730), C6H4NO4, charge -1, SMILES O=[N+]([O-])C1=CC=C([O-])C(O)=C1
- O2 (MNXM735438; chebi:15379), O2, charge 0, SMILES O=O
EC numbers: 1.14.13.166 (4-nitrocatechol 4-monooxygenase)

The same reaction in each source database:
- ModelSEED rxn22276 (4-nitrocatechol monooxygenase; RXN-11965.c): O2 + 4-Nitrocatechol + NADH-P-OR-NOP = H2O + Nitrite + Hydroxybenzoquinone + NAD-P-OR-NOP
